A compound

Properties
Formula: C33H52N7O18P3S
Exact mass: 959.2302
Mol weight: 959.79

Reactions
this compound + Acetyl-CoA <=> CoA + 3-Oxo-OPC4-CoA (R07899, EC 2.3.1.16)
this compound + H2O <=> CoA + (+)-7-Isojasmonic acid (R07902, EC 3.2.1.-)

Pathways
alpha-Linolenic acid metabolism (map00592)
Metabolic pathways (map01100)
Biosynthesis of secondary metabolites (map01110)

Modules
Jasmonic acid biosynthesis (M00113)

This compound is (+)-7-Isojasmonic acid CoA.
KEGG compound C16339

Cross-references
PubChem: 47205647
ChEBI: 80460
J-GLOBAL: J2.802.276J
